MNXR177653: RXN0-3381.c

Reaction: 2 NAD(P) + Cr(3+) + H2O2 = 2 NAD(P)H + Cr(6+) + O2
Not balanced or not checked.
Compounds:
- NAD(P) (MNXM137; metacycM:NAD-P-OR-NOP), C21H25N7O14P2*, charge -1, SMILES [*]O[C@@H]1[C@H](O)[C@@H](COP(=O)([O-])OP(=O)([O-])OC[C@H]2O[C@@H]([N+]3=CC=CC(C(N)=O)=C3)[C@H](O)[C@@H]2O)O[C@H]1N1C=NC2=C(N)N=CN=C21
- Cr(3+) (MNXM46641; chebi:49544), Cr, charge 3, SMILES [Cr+3]
- H2O2 (MNXM732620; chebi:16240), H2O2, charge 0, SMILES [H]OO[H]
- NAD(P)H (MNXM162231; metacycM:NADH-P-OR-NOP), C21H26N7O14P2*, charge -2, SMILES [*]O[C@@H]1[C@H](O)[C@@H](COP(=O)([O-])OP(=O)([O-])OC[C@H]2O[C@@H](N3C=CCC(C(N)=O)=C3)[C@H](O)[C@@H]2O)O[C@H]1N1C=NC2=C1N=CN=C2N
- Cr(6+) (MNXM16698; chebi:33007), Cr, charge 6, SMILES [Cr+6]
- O2 (MNXM735438; chebi:15379), O2, charge 0, SMILES O=O

The same reaction in each source database:
- ModelSEED rxn26048 (RXN0-3381.c): O2 + Chromium (VI) + 2 NADH-P-OR-NOP = H2O2 + Chromium (III) + 2 NAD-P-OR-NOP
